MNXR166202: 2-oxoaldehyde dehydrogenase (NAD(+))

Reaction: NADH + a 2-oxocarboxylate = 2-oxoaldehyde + NAD(+) + H2O
Not balanced or not checked.
EC numbers: 1.2.1.23 (2-oxoaldehyde dehydrogenase (NAD(+)))

The same reaction in each source database:
- Rhea 22276: 2-oxoaldehyde + NAD(+) + H2O = a 2-oxocarboxylate + NADH + 2 H(+)
